Reaction: NADP+ + 6-Phospho-D-gluconate <-> H+ + NADPH + 6-Phospho-2-dehydro-D-gluconate (SABIO-RK)

Burkholderia multivorans: phosphogluconate 2-dehydrogenase (EC 1.1.1.43). Source: Multiple forms of Pseudomonas multivorans glucose-6-phosphate and 6-phosphogluconate dehydrogenases: differences in size, pyridine nucleotide specificity, and susceptibility to inhibition by adenosine 5'-triphosphate (PMID 4402279).
  - 6-Phospho-D-gluconate + NADP+ => H+ + 6-Phospho-2-dehydro-D-gluconate + NADPH; rate law Michaelis-Menten; pH 8.5, 24 °C; Km(6-Phospho-D-gluconate) 0.0002 M, Vmax 2e-05 mol s^-1 g^-1, concentration(6-Phospho-D-gluconate) 0.01 M, concentration(unknown compound) 8.334e-06 to 3.333e-05 katal l^-1, concentration(NADP+) 0.0005 M
  - NADP+ + 6-Phospho-D-gluconate => 6-Phospho-2-dehydro-D-gluconate + H+ + NADPH; inhibited by ATP; rate law Michaelis-Menten; pH 8.5, 24 °C; Vmax 2e-05 mol s^-1 g^-1, concentration(ATP) 0.005 M, concentration(unknown compound) 8.334e-06 to 3.333e-05 katal l^-1, concentration(NADP+) 0.0005 M, concentration(6-Phospho-D-gluconate) 0.01 M, Km(6-Phospho-D-gluconate) 0.0007 M
  - 6-Phospho-D-gluconate + NADP+ => NADPH + 6-Phospho-2-dehydro-D-gluconate + H+; inhibited by ATP; rate law Michaelis-Menten; pH 8.5, 24 °C; Vmax 2e-05 mol s^-1 g^-1, concentration(ATP) 0.005 M, concentration(6-Phospho-D-gluconate) 0.01 M, Km(6-Phospho-D-gluconate) 4e-05 M, concentration(NADP+) 0.0005 M, concentration(unknown compound) 8.334e-06 to 3.333e-05 katal l^-1
  - NADP+ + 6-Phospho-D-gluconate => 6-Phospho-2-dehydro-D-gluconate + H+ + NADPH; rate law Michaelis-Menten; pH 8.5, 24 °C; concentration(6-Phospho-D-gluconate) 0.01 M, Km(6-Phospho-D-gluconate) 4e-05 M, Vmax 2e-05 mol s^-1 g^-1, concentration(unknown compound) 8.334e-06 to 3.333e-05 katal l^-1, concentration(NADP+) 0.0005 M
  - NADP+ + 6-Phospho-D-gluconate => H+ + 6-Phospho-2-dehydro-D-gluconate + NADPH; rate law Michaelis-Menten; pH 8.5, 24 °C; concentration(NADP+) 0.0005 M, Vmax 2e-05 mol s^-1 g^-1, Km(NADP+) 2e-05 M, concentration(6-Phospho-D-gluconate) 0.01 M, concentration(unknown compound) 8.334e-06 to 3.333e-05 katal l^-1
  - 6-Phospho-D-gluconate + NADP+ => NADPH + 6-Phospho-2-dehydro-D-gluconate + H+; rate law Michaelis-Menten; pH 8.5, 24 °C; concentration(unknown compound) 8.334e-06 to 3.333e-05 katal l^-1, concentration(6-Phospho-D-gluconate) 0.01 M, concentration(NADP+) 0.0005 M, Vmax 2e-05 mol s^-1 g^-1, Km(NADP+) 2e-05 M